Pathway: LPS O-antigen biosynthesis
Organism: Escherichia coli

Class: Bacterial outer membrane biogenesis

Member: dTDP-4-dehydro-6-deoxyglucose reductase, gene fcf1, UniProt Q6E7F2, EC 1.1.1.266
  dTDP-alpha-D-fucose + NAD(+) = dTDP-4-dehydro-6-deoxy-alpha-D-glucose + NADH + H(+) [RHEA:36579] PMID:19019146
  dTDP-alpha-D-fucose + NADP(+) = dTDP-4-dehydro-6-deoxy-alpha-D-glucose + NADPH + H(+) [RHEA:36583] PMID:19019146
  Regulation: Inhibited by Cu(2+), while other divalent cations such as Ca(2+), Co(2+), Fe(2+), Mn(2+) and Mg(2+) have no obvious effects on enzyme activity.
  Evidence for the pathway: experimental (PMID:19019146)
Member: dTDP-fucopyranose mutase, gene fcf2, UniProt Q6E7F1, EC 5.4.99.59
  dTDP-alpha-D-fucose = dTDP-alpha-D-fucofuranose [RHEA:36815] PMID:19019146
  Cofactors: FAD
  Regulation: Inhibited by Cu(2+), while other divalent cations such as Ca(2+), Co(2+), Fe(2+) and Mg(2+) have no obvious effects on enzyme activity.
  Evidence for the pathway: experimental (PMID:19019146)
Member: Phosphomannomutase, gene manB, UniProt P37742, EC 5.4.2.8
  alpha-D-mannose 1-phosphate = D-mannose 6-phosphate [RHEA:11140]
  Cofactors: Mg(2+)
  Function: Involved in GDP-mannose biosynthesis which serves as the activated sugar nucleotide precursor for mannose residues in cell surface polysaccharides. This enzyme participates in synthesis of the LPS O7 antigen.
Member: Phosphomannomutase, gene manB, UniProt P37755, EC 5.4.2.8
  alpha-D-mannose 1-phosphate = D-mannose 6-phosphate [RHEA:11140]
  Cofactors: Mg(2+)
  Function: Involved in GDP-mannose biosynthesis which serves as the activated sugar nucleotide precursor for mannose residues in cell surface polysaccharides. This enzyme participates in synthesis of the LPS O9 antigen.
Member: Mannose-1-phosphate guanylyltransferase, gene manC, UniProt P37741, EC 2.7.7.13
  alpha-D-mannose 1-phosphate + GTP + H(+) = GDP-alpha-D-mannose + diphosphate [RHEA:15229]
Member: Mannose-1-phosphate guanylyltransferase, gene manC, UniProt P37753, EC 2.7.7.13
  alpha-D-mannose 1-phosphate + GTP + H(+) = GDP-alpha-D-mannose + diphosphate [RHEA:15229]
Member: dTDP-glucose 4,6-dehydratase, gene rfbB, UniProt P55293, EC 4.2.1.46
  dTDP-alpha-D-glucose = dTDP-4-dehydro-6-deoxy-alpha-D-glucose + H2O [RHEA:17221]
  Cofactors: NAD(+)
  Function: Catalyzes the dehydration of dTDP-D-glucose to form dTDP-6-deoxy-D-xylo-4-hexulose via a three-step process involving oxidation, dehydration and reduction.
  Evidence for the pathway: experimental (PMID:7559340)
Member: dTDP-4-dehydrorhamnose reductase, gene rfbD, UniProt Q46769, EC 1.1.1.133
  dTDP-beta-L-rhamnose + NADP(+) = dTDP-4-dehydro-beta-L-rhamnose + NADPH + H(+) [RHEA:21796]
  Cofactors: Mg(2+)
  Evidence for the pathway: curator inference (PMID:7559340)
Member: Glucose-1-phosphate thymidylyltransferase, gene rmlA, UniProt P55253, EC 2.7.7.24
  dTTP + alpha-D-glucose 1-phosphate + H(+) = dTDP-alpha-D-glucose + diphosphate [RHEA:15225] PMID:7559340
  Cofactors: Mg(2+)
  Function: Catalyzes the formation of dTDP-glucose, from dTTP and glucose 1-phosphate, as well as its pyrophosphorolysis.
  Evidence for the pathway: curator inference (PMID:7559340)
Member: dTDP-glucose 4,6-dehydratase, gene rmlB, UniProt Q6E7F4, EC 4.2.1.46
  dTDP-alpha-D-glucose = dTDP-4-dehydro-6-deoxy-alpha-D-glucose + H2O [RHEA:17221] PMID:19019146
  Cofactors: NAD(+)
  Evidence for the pathway: experimental (PMID:19019146)
Member: UDP-Gal:alpha-D-GlcNAc-diphosphoundecaprenol beta-1,3-galactosyltransferase, gene wbbD, UniProt Q03084, EC 2.4.1.303
  N-acetyl-alpha-D-glucosaminyl-di-trans,octa-cis-undecaprenyl diphosphate + UDP-alpha-D-galactose = beta-D-Gal-(1->3)-alpha-D-GlcNAc-di-trans,octa-cis-undecaprenyl diphosphate + UDP + H(+) [RHEA:36747] PMID:15625181, PMID:18536883
  Cofactors: Mn(2+)
  Location: Cell inner membrane; Peripheral membrane protein; Cytoplasmic side
  Function: Catalyzes the addition of Gal, the second sugar moiety of the O7-antigen repeating unit, to GlcNAc-pyrophosphate-undecaprenol.
  Evidence for the pathway: experimental (PMID:15625181)
Member: Serotype-specific mannosyltransferase WbdA, gene wbdA, UniProt Q47593, EC 2.4.1.371
  [alpha-D-Man-(1->3)-alpha-D-Man-(1->3)-alpha-D-Man-(1->2)-alpha-D-Man-(1->2)](n)-alpha-D-Man-(1->3)-alpha-D-Man-(1->3)-alpha-D-Man-(1->3)-alpha-D-GlcNAc-di-trans,octa-cis-undecaprenyl diphosphate + 2 GDP-alpha-D-mannose => alpha-D-Man-(1->2)-alpha-D-Man-(1->2)-[alpha-D-Man-(1->3)-alpha-D-Man-(1->3)-alpha-D-Man-(1->2)-alpha-D-Man-(1->2)](n)-alpha-D-Man-(1->3)-alpha-D-Man-(1->3)-alpha-D-Man-(1->3)-alpha-D-GlcNAc-di-trans,octa-cis-undecaprenyl diphosphate + 2 GDP + 2 H(+) [RHEA:13789]
  alpha-D-Man-(1->2)-alpha-D-Man-(1->2)-[alpha-D-Man-(1->3)-alpha-D-Man-(1->3)-alpha-D-Man-(1->2)-alpha-D-Man-(1->2)](n)-alpha-D-Man-(1->3)-alpha-D-Man-(1->3)-alpha-D-Man-(1->3)-alpha-D-GlcNAc-di-trans,octa-cis-undecaprenyl diphosphate + 2 GDP-alpha-D-mannose => [alpha-D-Man-(1->3)-alpha-D-Man-(1->3)-alpha-D-Man-(1->2)-alpha-D-Man-(1->2)](n+1)-alpha-D-Man-(1->3)-alpha-D-Man-(1->3)-alpha-D-Man-(1->3)-alpha-D-GlcNAc-di-trans,octa-cis-undecaprenyl diphosphate + 2 GDP + 2 H(+) [RHEA:54980]
  Location: Cell inner membrane; Peripheral membrane protein
  Function: Mannosyltransferase involved in the biosynthesis of the repeat unit of the lipopolysaccharide (LPS) O-antigen region (PubMed:10762260, PubMed:7536735). Catalyzes the polymerization of a tetrasaccharide repeat unit containing two alpha-(1->3)- and two alpha-(1->2)-linked mannopyranose residues (By similarity).
  Evidence for the pathway: experimental (PMID:10762260, PMID:7536735)
Member: Serotype-specific mannosyltransferase WbdA, gene wbdA, UniProt Q9LC67, EC 2.4.1.-
  Location: Cell inner membrane; Peripheral membrane protein
  Function: Mannosyltransferase involved in the biosynthesis of the repeat unit of the lipopolysaccharide (LPS) O-antigen region.
  Evidence for the pathway: experimental (PMID:10762260)
Member: Serotype-specific mannosyltransferase WbdA, gene wbdA, UniProt M4QN28, EC 2.4.1.371
  [alpha-D-Man-(1->3)-alpha-D-Man-(1->3)-alpha-D-Man-(1->2)-alpha-D-Man-(1->2)](n)-alpha-D-Man-(1->3)-alpha-D-Man-(1->3)-alpha-D-Man-(1->3)-alpha-D-GlcNAc-di-trans,octa-cis-undecaprenyl diphosphate + 2 GDP-alpha-D-mannose => alpha-D-Man-(1->2)-alpha-D-Man-(1->2)-[alpha-D-Man-(1->3)-alpha-D-Man-(1->3)-alpha-D-Man-(1->2)-alpha-D-Man-(1->2)](n)-alpha-D-Man-(1->3)-alpha-D-Man-(1->3)-alpha-D-Man-(1->3)-alpha-D-GlcNAc-di-trans,octa-cis-undecaprenyl diphosphate + 2 GDP + 2 H(+) [RHEA:13789] PMID:22875852, PMID:22989876, PMID:25422321
  alpha-D-Man-(1->2)-alpha-D-Man-(1->2)-[alpha-D-Man-(1->3)-alpha-D-Man-(1->3)-alpha-D-Man-(1->2)-alpha-D-Man-(1->2)](n)-alpha-D-Man-(1->3)-alpha-D-Man-(1->3)-alpha-D-Man-(1->3)-alpha-D-GlcNAc-di-trans,octa-cis-undecaprenyl diphosphate + 2 GDP-alpha-D-mannose => [alpha-D-Man-(1->3)-alpha-D-Man-(1->3)-alpha-D-Man-(1->2)-alpha-D-Man-(1->2)](n+1)-alpha-D-Man-(1->3)-alpha-D-Man-(1->3)-alpha-D-Man-(1->3)-alpha-D-GlcNAc-di-trans,octa-cis-undecaprenyl diphosphate + 2 GDP + 2 H(+) [RHEA:54980] PMID:22875852, PMID:22989876, PMID:25422321
  Regulation: The alpha-(1->2)-mannosyltransferase activity of the N-terminal domain is regulated by the activity of the C-terminal alpha-(1->3)-mannosyltransferase (PubMed:25422321). The relative concentration of WbdA and WbdD is critical in determining the O polysaccharide (OPS) modal chain length (PubMed:24733938). OPS chain length increases with increasing concentration of WbdA, but the maximum length does not increase beyond the wild-type modal length, despite substantial increases in WbdA concentration (PubMed:24733938).
  Location: Cell inner membrane; Peripheral membrane protein
  Function: Mannosyltransferase involved in the biosynthesis of the repeat unit of the lipopolysaccharide (LPS) O-antigen region (PubMed:19734145, PubMed:22875852, PubMed:22989876, PubMed:25422321). Catalyzes the polymerization of a tetrasaccharide repeat unit containing two alpha-(1->3)- and two alpha-(1->2)-linked mannopyranose residues (PubMed:22875852, PubMed:22989876, PubMed:25422321). Extension is terminated by the action of the chain terminator bifunctional methyltransferase/kinase WbdD (PubMed:19734145).
  Evidence for the pathway: experimental (PMID:22875852, PMID:22989876)
Member: O-antigen chain mannosyltransferase B, gene wbdB, UniProt Q47594, EC 2.4.1.349
  alpha-D-mannosyl-(1->3)-N-acetyl-alpha-D-glucosaminyl-di-trans,octa-cis-undecaprenyl diphosphate + 2 GDP-alpha-D-mannose => alpha-D-mannosyl-(1->3)-alpha-D-mannosyl-(1->3)-alpha-D-mannosyl-(1->3)-N-acetyl-alpha-D-glucosaminyl-di-trans,octa-cis-undecaprenyl diphosphate + 2 GDP + 2 H(+) [RHEA:53320] PMID:22875852, PMID:22989876
  Function: Mannosyltransferase involved in the biosynthesis of the repeat unit of the lipopolysaccharide (LPS) O-antigen region (PubMed:22875852, PubMed:22989876, PubMed:7536735). Catalyzes the transfer of two alpha-(1->3)-linked mannose residues to the product of the WbdC enzyme during the synthesis of the adapter region (PubMed:22875852).
  Evidence for the pathway: experimental (PMID:22875852, PMID:22989876, PMID:7536735)
Member: O-antigen chain mannosyltransferase C, gene wbdC, UniProt Q47595, EC 2.4.1.348
  N-acetyl-alpha-D-glucosaminyl-di-trans,octa-cis-undecaprenyl diphosphate + GDP-alpha-D-mannose => alpha-D-mannosyl-(1->3)-N-acetyl-alpha-D-glucosaminyl-di-trans,octa-cis-undecaprenyl diphosphate + GDP + H(+) [RHEA:53316] PMID:22875852, PMID:22989876
  Evidence for the pathway: experimental (PMID:22875852, PMID:22989876, PMID:7536735)
Member: O-antigen chain terminator bifunctional methyltransferase/kinase WbdD, gene wbdD, UniProt Q47592, EC 2.1.1.294, 2.7.1.181
  3-O-phospho-alpha-D-Man-(1->2)-alpha-D-Man-(1->2)-[alpha-D-Man-(1->3)-alpha-D-Man-(1->3)-alpha-D-Man-(1->2)-alpha-D-Man-(1->2)](n)-alpha-D-Man-(1->3)-alpha-D-Man-(1->3)-alpha-D-Man-(1->3)-alpha-D-GlcNAc-di-trans,octa-cis-undecaprenyl diphosphate + S-adenosyl-L-methionine = 3-O-methylphospho-alpha-D-Man-(1->2)-alpha-D-Man-(1->2)-[alpha-D-Man-(1->3)-alpha-D-Man-(1->3)-alpha-D-Man-(1->2)-alpha-D-Man-(1->2)](n)-alpha-D-Man-(1->3)-alpha-D-Man-(1->3)-alpha-D-Man-(1->3)-alpha-D-GlcNAc-di-trans,octa-cis-undecaprenyl diphosphate + S-adenosyl-L-homocysteine [RHEA:36639]
  alpha-D-Man-(1->2)-alpha-D-Man-(1->2)-[alpha-D-Man-(1->3)-alpha-D-Man-(1->3)-alpha-D-Man-(1->2)-alpha-D-Man-(1->2)](n)-alpha-D-Man-(1->3)-alpha-D-Man-(1->3)-alpha-D-Man-(1->3)-alpha-D-GlcNAc-di-trans,octa-cis-undecaprenyl diphosphate + ATP = 3-O-phospho-alpha-D-Man-(1->2)-alpha-D-Man-(1->2)-[alpha-D-Man-(1->3)-alpha-D-Man-(1->3)-alpha-D-Man-(1->2)-alpha-D-Man-(1->2)](n)-alpha-D-Man-(1->3)-alpha-D-Man-(1->3)-alpha-D-Man-(1->3)-alpha-D-GlcNAc-di-trans,octa-cis-undecaprenyl diphosphate + ADP + H(+) [RHEA:40371]
  Location: Cell inner membrane; Peripheral membrane protein; Cytoplasmic side
  Function: Regulates the length of the LPS O-antigen polysaccharide chain. Stops the polymerization of the chain by phosphorylating and then methylating the phosphate on the terminal sugar. This terminal modification is essential for export of the O-antigen across the inner membrane. WbdD is also required for correct localization of the WbdA mannosyltransferase.
  Evidence for the pathway: by similarity
Member: O-antigen chain terminator bifunctional methyltransferase/kinase WbdD, gene wbdD, UniProt J7I4B7, EC 2.1.1.294, 2.7.1.181
  3-O-phospho-alpha-D-Man-(1->2)-alpha-D-Man-(1->2)-[alpha-D-Man-(1->3)-alpha-D-Man-(1->3)-alpha-D-Man-(1->2)-alpha-D-Man-(1->2)](n)-alpha-D-Man-(1->3)-alpha-D-Man-(1->3)-alpha-D-Man-(1->3)-alpha-D-GlcNAc-di-trans,octa-cis-undecaprenyl diphosphate + S-adenosyl-L-methionine = 3-O-methylphospho-alpha-D-Man-(1->2)-alpha-D-Man-(1->2)-[alpha-D-Man-(1->3)-alpha-D-Man-(1->3)-alpha-D-Man-(1->2)-alpha-D-Man-(1->2)](n)-alpha-D-Man-(1->3)-alpha-D-Man-(1->3)-alpha-D-Man-(1->3)-alpha-D-GlcNAc-di-trans,octa-cis-undecaprenyl diphosphate + S-adenosyl-L-homocysteine [RHEA:36639] PMID:21990359
  alpha-D-Man-(1->2)-alpha-D-Man-(1->2)-[alpha-D-Man-(1->3)-alpha-D-Man-(1->3)-alpha-D-Man-(1->2)-alpha-D-Man-(1->2)](n)-alpha-D-Man-(1->3)-alpha-D-Man-(1->3)-alpha-D-Man-(1->3)-alpha-D-GlcNAc-di-trans,octa-cis-undecaprenyl diphosphate + ATP = 3-O-phospho-alpha-D-Man-(1->2)-alpha-D-Man-(1->2)-[alpha-D-Man-(1->3)-alpha-D-Man-(1->3)-alpha-D-Man-(1->2)-alpha-D-Man-(1->2)](n)-alpha-D-Man-(1->3)-alpha-D-Man-(1->3)-alpha-D-Man-(1->3)-alpha-D-GlcNAc-di-trans,octa-cis-undecaprenyl diphosphate + ADP + H(+) [RHEA:40371] PMID:21990359
  Location: Cell inner membrane; Peripheral membrane protein; Cytoplasmic side
  Evidence for the pathway: experimental (PMID:15184370, PMID:21990359)
Member: Alpha-1,2-colitosyltransferase, gene wbgN, UniProt Q8VQ46, EC 2.4.1.341
  GDP-beta-L-colitose + beta-D-galactosyl-(1->3)-N-acetyl-D-glucosamine => alpha-L-colitosyl-(1->2)-beta-D-galactosyl-(1->3)-N-acetyl-D-glucosamine + GDP + H(+) [RHEA:49412] PMID:26703456
  Regulation: Addition of metal ions dramatically decreases the activity to 0-40%.
  Evidence for the pathway: experimental (PMID:26703456)
Member: Probable O-antigen biosynthesis glycosyltransferase WbiN, gene wbiN, UniProt P0DMP7, EC 2.4.1.306
  N-acetyl-alpha-D-galactosaminyl-di-trans,octa-cis-undecaprenyl diphosphate + UDP-N-acetyl-alpha-D-galactosamine = alpha-D-GalNAc-(1->3)-alpha-D-GalNAc-di-trans,octa-cis-undecaprenyl diphosphate + UDP + H(+) [RHEA:36759]
  Evidence for the pathway: by similarity
Member: O-antigen biosynthesis glycosyltransferase WbnH, gene wbnH, UniProt P0DMP6, EC 2.4.1.306
  N-acetyl-alpha-D-galactosaminyl-di-trans,octa-cis-undecaprenyl diphosphate + UDP-N-acetyl-alpha-D-galactosamine = alpha-D-GalNAc-(1->3)-alpha-D-GalNAc-di-trans,octa-cis-undecaprenyl diphosphate + UDP + H(+) [RHEA:36759] PMID:16630548, PMID:20418877
  Function: Involved in the assembly of the O-repeating unit during O-antigen biosynthesis.
  Evidence for the pathway: experimental (PMID:16630548, PMID:20418877)
Member: O-antigen biosynthesis glycosyltransferase WbnI, gene wbnI, UniProt Q5JBG6, EC 2.4.1.309
  alpha-L-Fuc-(1->2)-beta-D-Gal-(1->3)-alpha-D-GalNAc-(1->3)-alpha-D-GalNAc-di-trans,octa-cis-undecaprenyl diphosphate + UDP-alpha-D-galactose = alpha-L-Fuc-(1->2)-[alpha-D-Gal-(1->3)]-beta-D-Gal-(1->3)-alpha-D-GalNAc-(1->3)-alpha-D-GalNAc-di-trans,octa-cis-undecaprenyl diphosphate + UDP + H(+) [RHEA:36775] PMID:15713070, PMID:20418877
  Cofactors: Mn(2+)
  Evidence for the pathway: experimental (PMID:15713070, PMID:20418877)
Member: O-antigen biosynthesis glycosyltransferase WbnJ, gene wbnJ, UniProt Q4KXC9, EC 2.4.1.122
  an N-acetyl-alpha-D-galactosaminyl derivative + UDP-alpha-D-galactose = a beta-D-galactosyl-(1->3)-N-acetyl-alpha-D-galactosaminyl derivative + UDP + H(+) [RHEA:15621] PMID:15713070, PMID:20418877
  alpha-D-GalNAc-(1->3)-alpha-D-GalNAc-di-trans,octa-cis-undecaprenyl diphosphate + UDP-alpha-D-galactose = beta-D-Gal-(1->3)-alpha-D-GalNAc-(1->3)-alpha-D-GalNAc-di-trans,octa-cis-undecaprenyl diphosphate + UDP + H(+) [RHEA:36763] PMID:15713070, PMID:20418877
  Evidence for the pathway: experimental (PMID:15713070, PMID:20418877)
Member: O-antigen biosynthesis glycosyltransferase WbnK, gene wbnK, UniProt Q58YV9, EC 2.4.1.308
  beta-D-Gal-(1->3)-alpha-D-GalNAc-(1->3)-alpha-D-GalNAc-di-trans,octa-cis-undecaprenyl diphosphate + GDP-beta-L-fucose = alpha-L-Fuc-(1->2)-beta-D-Gal-(1->3)-alpha-D-GalNAc-(1->3)-alpha-D-GalNAc-di-trans,octa-cis-undecaprenyl diphosphate + GDP + H(+) [RHEA:36771] PMID:15713070, PMID:20418877
  Function: Involved in the assembly of the O-repeating unit during O-antigen biosynthesis.
  Evidence for the pathway: experimental (PMID:15713070, PMID:20418877)
Member: UDP-Gal:alpha-D-GlcNAc-diphosphoundecaprenol alpha-1,3-galactosyltransferase, gene wclR, UniProt B5T072, EC 2.4.1.343
  N-acetyl-alpha-D-glucosaminyl-di-trans,octa-cis-undecaprenyl diphosphate + UDP-alpha-D-galactose => alpha-D-Gal-(1->3)-alpha-D-GlcNAc-di-trans,octa-cis-undecaprenyl diphosphate + UDP + H(+) [RHEA:50620] PMID:27196310
  Cofactors: Mg(2+), Mn(2+), Fe(2+)
  Evidence for the pathway: experimental (PMID:27196310)
Member: O-antigen biosynthesis glycosyltransferase WclY, gene wclY, UniProt A6M9B7, EC 2.4.1.-
  Regulation: Activated by 5mM MnCl(2) and MgCl(2). No significant effect on activity by 5 mM ethylenediaminetetraacetic acid (EDTA), 0.125-0.5% Triton X-100 or dithiothreitol (DTT). Inhibited by 5 mM Zn-acetate.
  Location: Membrane; Single-pass membrane protein
  Function: Involved in the assembly of the O-repeating unit during O-antigen biosynthesis. Glucosyltransferase accountable for the alpha-D-Glc-1,4-beta-D-Gal linkage within the O-antigen (PubMed:21968437, PubMed:32421169). Transfers alpha-1,4-Glc to the Gal moiety of a specific Gal-beta1-3GalNAc-alpha-OPO3-PO3-phenoxyundecyl (Gal-beta1-3GalNAc-PP-PhU) synthetic natural acceptor substrate analog. Requires both Gal-beta1-3GalNAc-alpha and the diphosphate moiety in the acceptor. Not active with GalNAc-PP-PhU, GlcNAc-PP-PhU, Gal-beta1-3GalNAc-alpha-O-benzyl, D-Rha-alpha1-3GlcNAc-alpha-PP-PhU or D-Man-alpha1-3Man-alpha-5-benzamidopentyl (BAP), nor with glycopeptides TTTVTP (Gal-beta1-3GalNAc-alpha-)TPTG or TT (Gal-beta1-3GalNAc-alpha-)TVTPTPTG as acceptor substrates. Has a broad nucleotide sugar donor substrate specificity with ADP-Glc, TDP-Glc and UDP-Glc as superior donors. Gal, GlcNAc, and GalNAc residues are transferred from UDP-sugars, but with low activity. UDP-Xyl, UDP-GlcA, GDP-Fuc or GDP-K-Rha do not act as donors (PubMed:32421169).
  Evidence for the pathway: experimental (PMID:21968437, PMID:32421169)
Member: O-antigen biosynthesis glycosyltransferase WclY, gene wclY, UniProt B8QSK0, EC 2.4.1.-
  Location: Membrane; Single-pass membrane protein
  Function: Involved in the assembly of the O-repeating unit during O-antigen biosynthesis (PubMed:21968437, PubMed:32421169). N-acetylglucosamine transferase accountable for the alpha-D-GlcNAc-1,4-beta-D-Gal linkage within the O-antigen (PubMed:32421169).
  Evidence for the pathway: experimental (PMID:21968437, PMID:32421169)
Member: O-antigen polymerase, gene wzy, UniProt Q58YW1, EC 2.4.99.27
  n lipid-linked O-antigen repeat units = a lipid-linked O antigen + (n-1) polyisoprenyl diphosphate. PMID:20418877
  Location: Cell inner membrane; Multi-pass membrane protein
  Evidence for the pathway: experimental (PMID:20418877)
